abcb6a (ZFIN:ZDB-GENE-050517-9)
Organism: Danio rerio
Type: Gene Ontology causal activity model

Annotated activities:
- abcb6a acts causally upstream of or within melanocyte proliferation [PMID 24498303]
- abcb6a acts causally upstream of or within iris morphogenesis [PMID 22226084]